Pathway: L-valine biosynthesis
Organism: Slackia exigua (strain ATCC 700122 / DSM 15923 / CIP 105133 / JCM 11022 / KCTC 5966 / S-7)

Class: Amino-acid biosynthesis

Sub-pathway: L-valine from pyruvate
Step 2 of 4: Ketol-acid reductoisomerase (NADP(+)), gene ilvC, UniProt D0WGK0, EC 1.1.1.86
  (2R)-2,3-dihydroxy-3-methylbutanoate + NADP(+) = (2S)-2-acetolactate + NADPH + H(+) [RHEA:22068] PMID:23776225
  (2R,3R)-2,3-dihydroxy-3-methylpentanoate + NADP(+) = (S)-2-ethyl-2-hydroxy-3-oxobutanoate + NADPH + H(+) [RHEA:13493]
  Cofactors: Mg(2+)
  Function: Involved in the biosynthesis of branched-chain amino acids (BCAA). Catalyzes an alkyl-migration followed by a ketol-acid reduction of (S)-2-acetolactate (S2AL) to yield (R)-2,3-dihydroxy-isovalerate. In the isomerase reaction, S2AL is rearranged via a Mg-dependent methyl migration to produce 3-hydroxy-3-methyl-2-ketobutyrate (HMKB). In the reductase reaction, this 2-ketoacid undergoes a metal-dependent reduction by NADPH to yield (R)-2,3-dihydroxy-isovalerate.
  Evidence for the pathway: by sequence model
